# ITGB1BP1
Type: protein
Organism: Homo sapiens
Identifier: O14713
Protein name: Integrin beta-1-binding protein 1

Targets:
1. ITGB1BP1 down-regulates the activity of A1/b1 integrin (complex) by binding. PMID 19118207
2. ITGB1BP1 down-regulates the activity of A10/b1 integrin (complex) by binding. PMID 19118207
3. ITGB1BP1 down-regulates the activity of A11/b1 integrin (complex) by binding. PMID 19118207
4. ITGB1BP1 down-regulates the activity of A2/b1 integrin (complex) by binding. PMID 19118207
5. ITGB1BP1 down-regulates the activity of A3/b1 integrin (complex) by binding. PMID 19118207
6. ITGB1BP1 down-regulates the activity of A4/b1 integrin (complex) by binding. PMID 19118207
7. ITGB1BP1 down-regulates the activity of A4/b7 integrin (complex) by binding. PMID 19118207
8. ITGB1BP1 down-regulates the activity of A5/b1 integrin (complex) by binding. PMID 19118207
9. ITGB1BP1 down-regulates the activity of A6/b1 integrin (complex) by binding. PMID 19118207
10. ITGB1BP1 down-regulates the activity of A6/b4 integrin (complex) by binding. PMID 19118207
11. ITGB1BP1 down-regulates the activity of A8/b1 integrin (complex) by binding. PMID 19118207
12. ITGB1BP1 down-regulates the activity of A9/b1 integrin (complex) by binding. PMID 19118207
13. ITGB1BP1 down-regulates the activity of AD/b2 integrin (complex) by binding. PMID 19118207
14. ITGB1BP1 down-regulates the activity of AE/b7 integrin (complex) by binding. PMID 19118207
15. ITGB1BP1 down-regulates the activity of AIIB/b3 integrin (complex) by binding. PMID 19118207
16. ITGB1BP1 down-regulates the activity of AL/b2 integrin (complex) by binding. PMID 19118207
17. ITGB1BP1 down-regulates the activity of AM/b2 integrin (complex) by binding. PMID 19118207
18. ITGB1BP1 down-regulates the activity of AX/b2 integrin (complex) by binding. PMID 19118207
19. ITGB1BP1 down-regulates the activity of Av/b2 integrin (complex) by binding. PMID 19118207
20. ITGB1BP1 down-regulates the activity of Av/b3 integrin (complex) by binding. PMID 19118207
21. ITGB1BP1 down-regulates the activity of Av/b5 integrin (complex) by binding. PMID 19118207
22. ITGB1BP1 down-regulates the activity of Av/b6 integrin (complex) by binding. PMID 19118207
23. ITGB1BP1 down-regulates the activity of Av/b8 integrin (complex) by binding. PMID 19118207
24. ITGB1BP1 down-regulates the activity of ITGB1 by binding. PMID 19118207
25. ITGB1BP1 down-regulates the activity of ITGB2 by binding. PMID 19118207
26. ITGB1BP1 down-regulates the activity of ITGB3 by binding. PMID 19118207
27. ITGB1BP1 down-regulates the activity of ITGB4 by binding. PMID 19118207
28. ITGB1BP1 down-regulates the activity of ITGB5 by binding. PMID 19118207
29. ITGB1BP1 down-regulates the activity of ITGB6 by binding. PMID 19118207
30. ITGB1BP1 down-regulates the activity of ITGB7 by binding. PMID 19118207
31. ITGB1BP1 down-regulates the activity of ITGB8 by binding. PMID 19118207